Organism: Homo sapiens
Source: DisGeNet, disease

Members (6):
1. CRH, HSD17B4, POMC, TSC1, TSC2, UPB1

Category: Nodding spasm